CCT complex (chaperonin containing TCP1 complex)
Mus musculus, CORUM

The chaperonins are a family of molecular chaperones involved in protein folding, assembly and transport. The chaperonin-containing TCP-1 (CCT) is abundant in eukaryotic cytosol.

Synonyms: TRiC
Functions: protein stabilization; protein folding; ATP binding; cytoplasm
Purification: coimmunoprecipitation; electron microscopy
Reference: PMID 10604479

Subunits (8):
- Cct4 (chaperonin containing TCP1 subunit 4): T-complex protein 1 subunit delta
- Cct8 (chaperonin containing TCP1 subunit 8): T-complex protein 1 subunit theta
- Cct2 (chaperonin containing TCP1 subunit 2): T-complex protein 1 subunit beta
- Cct6a (chaperonin containing TCP1 subunit 6A): T-complex protein 1 subunit zeta
- Cct7 (chaperonin containing TCP1 subunit 7): T-complex protein 1 subunit eta
- Cct3 (chaperonin containing TCP1 subunit 3): T-complex protein 1 subunit gamma
- Cct5 (chaperonin containing TCP1 subunit 5): T-complex protein 1 subunit epsilon
- Tcp1 (t-complex protein 1): T-complex protein 1 subunit alpha
